Malonyl-acyl-carrierprotein- (cpd11492) in ModelSEED biochemistry

formula C14H24N2O10PRS, charge -2, mass 442.0; SMILES *[NH2+][C@@H](COP(=O)([O-])OCC(C)(C)[C@@H](O)C(=O)NCCC(=O)NCCSC(=O)CC(=O)[O-])C(*)=O

Synonyms: MALONYL-ACP; Malonyl-[acp]; Malonyl-[acyl-carrier protein]; O-(S-malonylpantetheine-4'-phosphoryl)-L-serine residue; O-(S-malonylpantetheine-4'-phosphoryl)-L-serine(2-) residue; RedN-S-malonyl thioester; [RedN acyl-carrier protein]-malonyl thioester; a malonyl-[PigH]

KEGG C01209; MetaCyc CPD1A0-6182, MALONYL-ACP, malonyl-PigH; ChEBI 78449; BiGG malACP

Formed in:
- H+ + Malonyl-CoA + ACP <=> CoA + Malonyl-acyl-carrierprotein- (rxn05465, EC 2.3.1.39, 2.3.1.85)
- H+ + Malonate + Acetyl-ACP <=> Acetate + Malonyl-acyl-carrierprotein- (rxn14087, EC 2.3.1.187)
- ATP + H+ + Malonate + ACP <=> PPi + AMP + Malonyl-acyl-carrierprotein- (rxn22819, EC 6.2.1.-)
- Malonyl-CoA + a holo-[RedN acyl-carrier protein/polyketide synthase] <=> CoA + Malonyl-acyl-carrierprotein- (rxn57517)
- Malonyl-CoA + a RedL polyketide synthase <=> CoA + Malonyl-acyl-carrierprotein- (rxn57796)
Consumed in:
- Octanoyl-ACP + Malonyl-acyl-carrierprotein- <=> CO2 + 3-oxodecanoyl-acp + ACP (rxn05343, EC 2.3.1.179, 2.3.1.180)
- Myristoyl-ACP + Malonyl-acyl-carrierprotein- <=> CO2 + 3-oxohexadecanoyl-acp + ACP (rxn05344, EC 2.3.1.179, 2.3.1.180)
- Dodecanoyl-ACP + Malonyl-acyl-carrierprotein- <=> CO2 + 3-oxotetradecanoyl-acp + ACP (rxn05345, EC 2.3.1.179, 2.3.1.180)
- Butyryl-ACP + Malonyl-acyl-carrierprotein- <=> CO2 + 3-Oxohexanoyl-[acp] + ACP (rxn05346, EC 2.3.1.179, 2.3.1.180)
- Malonyl-acyl-carrierprotein- + Acetyl-ACP <=> CO2 + Acetoacetyl-ACP + ACP (rxn05347, EC 2.3.1.179, 2.3.1.180)
- Decanoyl-ACP + Malonyl-acyl-carrierprotein- <=> CO2 + 3-oxododecanoyl-acp + ACP (rxn05348, EC 2.3.1.179, 2.3.1.180)
- H+ + Hexanoyl-ACP + Malonyl-acyl-carrierprotein- <=> CO2 + 3-oxooctanoyl-acp + ACP (rxn05350, EC 2.3.1.179, 2.3.1.180)
- Malonyl-acyl-carrierprotein- + 2-methylbutyryl-ACP <=> CO2 + ACP + 4-methyl-3-oxo-hexanoyl-ACP (rxn05359, EC 2.3.1.0)
- Malonyl-acyl-carrierprotein- + 4-methyl-hexanoyl-ACP <=> CO2 + ACP + 6-methyl-3-oxo-octanoyl-ACP (rxn05363, EC 2.3.1.0)
- Malonyl-acyl-carrierprotein- + 6-methyl-octanoyl-ACP <=> CO2 + ACP + 8-methyl-3-oxo-decanoyl-ACP (rxn05367, EC 2.3.1.0)
- Malonyl-acyl-carrierprotein- + 8-methyl-decanoyl-ACP <=> CO2 + ACP + 10-methyl-3-oxo-dodecanoyl-ACP (rxn05371, EC 2.3.1.0)
- Malonyl-acyl-carrierprotein- + 10-methyl-dodecanoyl-ACP <=> CO2 + ACP + 12-methyl-3-oxo-tetra-decanoyl-ACP (rxn05375, EC 2.3.1.0)
- Malonyl-acyl-carrierprotein- + 12-methyl-tetra-decanoyl-ACP <=> CO2 + ACP + 14-methyl-3-oxo-hexa-decanoyl-ACP (rxn05379, EC 2.3.1.0)
- Malonyl-acyl-carrierprotein- + isovaleryl-ACP <=> CO2 + ACP + 5-methyl-3-oxo-hexanoyl-ACP (rxn05384, EC 2.3.1.0)
- Malonyl-acyl-carrierprotein- + 5-methyl-hexanoyl-ACP <=> CO2 + ACP + 7-methyl-3-oxo-octanoyl-ACP (rxn05388, EC 2.3.1.0)
- Malonyl-acyl-carrierprotein- + 7-methyl-octanoyl-ACP <=> CO2 + ACP + 9-methyl-3-oxo-decanoyl-ACP (rxn05392, EC 2.3.1.0)
- Malonyl-acyl-carrierprotein- + 9-methyl-decanoyl-ACP <=> CO2 + ACP + 11-methyl-3-oxo-dodecanoyl-ACP (rxn05396, EC 2.3.1.0)
- Malonyl-acyl-carrierprotein- + 11-methyl-dodecanoyl-ACP <=> CO2 + ACP + 13-methyl-3-oxo-tetra-decanoyl-ACP (rxn05400, EC 2.3.1.0)
- Malonyl-acyl-carrierprotein- + 13-methyl-tetra-decanoyl-ACP <=> CO2 + ACP + 15-methyl-3-oxo-hexa-decanoyl-ACP (rxn05404, EC 2.3.1.0)
- Malonyl-acyl-carrierprotein- + isobutyryl-ACP <=> CO2 + ACP + 4-methyl-3-oxo-pentanoyl-ACP (rxn05409, EC 2.3.1.0)
- Malonyl-acyl-carrierprotein- + 4-methyl-pentanoyl-ACP <=> CO2 + ACP + 6-methyl-3-oxo-heptanoyl-ACP (rxn05413, EC 2.3.1.0)
- Malonyl-acyl-carrierprotein- + 6-methyl-heptanoyl-ACP <=> CO2 + ACP + 8-methyl-3-oxo-nonanoyl-ACP (rxn05417, EC 2.3.1.0)
- Malonyl-acyl-carrierprotein- + 8-methyl-nonanoyl-ACP <=> CO2 + ACP + 10-methyl-3-oxo-undecanoyl-ACP (rxn05421, EC 2.3.1.0)
- Malonyl-acyl-carrierprotein- + 10-methyl-undecanoyl-ACP <=> CO2 + ACP + 12-methyl-3-oxo-tridecanoyl-ACP (rxn05425, EC 2.3.1.0)
- Malonyl-acyl-carrierprotein- + 12-methyl-tridecanoyl-ACP <=> CO2 + ACP + 14-methyl-3-oxo-pentadecanoyl-ACP (rxn05429, EC 2.3.1.0)
- hexadecanoyl-acp + Malonyl-acyl-carrierprotein- <=> CO2 + ACP + 3-Oxooctodecanoyl-ACP (rxn05460, EC 2.3.1.0)
- Malonyl-acyl-carrierprotein- + Acyl-[acyl-carrier protein] <=> CO2 + ACP + 3-Oxoacyl-[acyl-carrier protein] (rxn06238, EC 2.3.1.41)
- H+ + hexadecanoyl-acp + Malonyl-acyl-carrierprotein- <=> CO2 + ACP + 3-Oxostearoyl-[acp] (rxn07576, EC 2.3.1.-, 2.3.1.179)
- Malonyl-acyl-carrierprotein- + cis-dec-3-enoyl-[acyl-carrier protein] <=> CO2 + ACP + 3-oxo-cis-dodec-5-enoyl-[acyl-carrier protein] (rxn07997, EC 2.3.1.41)
- Malonyl-acyl-carrierprotein- + cis-dodec-5-enoyl-[acyl-carrier protein] <=> CO2 + ACP + 3-oxo-cis-myristol-7-eoyl-[acyl-carrier protein] (rxn07998, EC 2.3.1.41)
- Malonyl-acyl-carrierprotein- + Tetradecenoyl-ACP <=> CO2 + ACP + 3-oxo-cis-palm-9-eoyl-[acyl-carrier protein] (rxn08000, EC 2.3.1.41)
- Malonyl-acyl-carrierprotein- + Palmitoyl-ACP <=> CO2 + ACP + 3-Oxooctadecanoyl-[acyl-carrier protein] (rxn08001, EC 2.3.1.41)
- Malonyl-acyl-carrierprotein- + Hexadecenoyl-ACP <=> CO2 + ACP + 3-oxo-cis-vacc-11-enoyl-[acyl-carrier protein] (rxn08002, EC 2.3.1.41)
- Acetyl-CoA + Malonyl-acyl-carrierprotein- <=> CoA + CO2 + Acetoacetyl-ACP (rxn08766, EC 2.3.1.180)
- Malonyl-acyl-carrierprotein- <=> CO2 + Acetyl-ACP (rxn08861, EC 2.3.1.-, 2.3.1.41)
- 6 NADPH + 6 H+ + 3 Malonyl-acyl-carrierprotein- + Acetyl-ACP <=> 3 H2O + 6 NADP + 3 CO2 + Octanoyl-ACP + 3 ACP (rxn09422)
- 4 NADPH + 2 O2 + 4 H+ + Malonyl-acyl-carrierprotein- + Palmitoyl-ACP <=> 5 H2O + 4 NADP + CO2 + ACP + Octadecynoyl-ACP (rxn09425)
- 3 NADPH + O2 + 3 H+ + Malonyl-acyl-carrierprotein- + Palmitoyl-ACP <=> 3 H2O + 3 NADP + CO2 + ACP + Octadecenoyl-ACP (rxn09426)
- 2 NADPH + 2 H+ + Malonyl-acyl-carrierprotein- + Palmitoyl-ACP <=> H2O + 2 NADP + CO2 + ACP + Octadecanoyl-ACP (rxn09428)
- 3 NADPH + O2 + 2 H+ + Myristoyl-ACP + Malonyl-acyl-carrierprotein- <=> 3 H2O + 3 NADP + CO2 + ACP + Hexadecenoyl-ACP (rxn09430)
- 2 NADPH + H+ + Myristoyl-ACP + Malonyl-acyl-carrierprotein- <=> H2O + 2 NADP + CO2 + ACP + Palmitoyl-ACP (rxn09432)
- 3 NADPH + O2 + 2 H+ + Dodecanoyl-ACP + Malonyl-acyl-carrierprotein- <=> 3 H2O + 3 NADP + CO2 + ACP + Tetradecenoyl-ACP (rxn09434)
- 2 NADPH + 2 H+ + Dodecanoyl-ACP + Malonyl-acyl-carrierprotein- <=> H2O + 2 NADP + CO2 + Myristoyl-ACP + ACP (rxn09436)
- 2 NADPH + 2 H+ + Decanoyl-ACP + Malonyl-acyl-carrierprotein- <=> H2O + 2 NADP + CO2 + Dodecanoyl-ACP + ACP (rxn09439)
- 2 NADPH + 2 H+ + Octanoyl-ACP + Malonyl-acyl-carrierprotein- <=> H2O + 2 NADP + CO2 + Decanoyl-ACP + ACP (rxn09442)
- 12 NADPH + 12 H+ + Acetoacetyl-ACP + 5 Malonyl-acyl-carrierprotein- <=> 6 H2O + 12 NADP + 5 CO2 + Myristoyl-ACP + 5 ACP (rxn10097)
- 10 NADPH + 10 H+ + Acetoacetyl-ACP + 4 Malonyl-acyl-carrierprotein- <=> 5 H2O + 10 NADP + 4 CO2 + Dodecanoyl-ACP + 4 ACP (rxn10098)
- 14 NADPH + 13 H+ + Acetoacetyl-ACP + 6 Malonyl-acyl-carrierprotein- <=> 7 H2O + 14 NADP + 6 CO2 + 6 ACP + Palmitoyl-ACP (rxn10099)
- NADPH + Dodecanoyl-ACP + Malonyl-acyl-carrierprotein- <=> NADP + CO2 + HMA + ACP (rxn10100)
- 15 NADPH + 14 H+ + Acetoacetyl-ACP + 7 Malonyl-acyl-carrierprotein- <=> 8 H2O + 15 NADP + 7 CO2 + 7 ACP + Octadecenoyl-ACP (rxn10101)
- 11 NADPH + 10 H+ + Acetoacetyl-ACP + 5 Malonyl-acyl-carrierprotein- <=> 6 H2O + 11 NADP + 5 CO2 + 5 ACP + Tetradecenoyl-ACP (rxn10102)
- 13 NADPH + 12 H+ + Acetoacetyl-ACP + 6 Malonyl-acyl-carrierprotein- <=> 7 H2O + 13 NADP + 6 CO2 + 6 ACP + Hexadecenoyl-ACP (rxn10103)
- 30 NADPH + 26 H+ + 15 Malonyl-acyl-carrierprotein- + hexacosanoate <=> 16 H2O + 30 NADP + 15 CO2 + 14 ACP + methoxy meroacid ACP (rxn10630)
- 30 NADPH + 47 H+ + 16 Malonyl-acyl-carrierprotein- + hexacosanoate <=> 17 H2O + 30 NADP + 16 CO2 + 15 ACP + keto meroacid ACP (rxn10636)
- 24 NADPH + 20 H+ + 12 Malonyl-acyl-carrierprotein- + hexacosanoate <=> 13 H2O + 24 NADP + 12 CO2 + 11 ACP + alpha meroacid ACP (rxn10656)
- 16 NADPH + 16 H+ + 8 Malonyl-acyl-carrierprotein- + 4-hydroxybenzoyl ACP <=> 8 H2O + 16 NADP + 8 CO2 + 8 ACP + phenol palmitic acid ACP (rxn10718)
- NADPH + Myristoyl-ACP + Malonyl-acyl-carrierprotein- <=> NADP + CO2 + 2 H+ + R-3-hydroxypalmitoyl-acyl-carrierprotein- + ACP (rxn10937)
- 16 NADPH + 15 H+ + Acetoacetyl-ACP + 7 Malonyl-acyl-carrierprotein- <=> 8 H2O + 16 NADP + 7 CO2 + 7 ACP + Octadecanoyl-ACP (rxn10954)
- NADPH + H+ + Malonyl-acyl-carrierprotein- + Palmitoyl-ACP <=> NADP + CO2 + ACP + R-3-Hydroxyoctadecanoyl-acyl-carrierprotein- (rxn10994)
- Malonyl-acyl-carrierprotein- + acyl-ACP(n) <=> CO2 + ACP + beta-keto-acyl-ACP(n+2) (rxn11050)
- 12 NADPH + 12 H+ + 6 Malonyl-acyl-carrierprotein- + Acyl-[acyl-carrier protein] <=> 6 H2O + 12 NADP + 6 CO2 + Myristoyl-ACP + 6 ACP (rxn11303)
- 11 NADPH + 11 H+ + 6 Malonyl-acyl-carrierprotein- + Acyl-[acyl-carrier protein] <=> 6 H2O + 11 NADP + 6 CO2 + 6 ACP + tetradecenoyl-[acyl-carrier protein] (rxn11304)
- 14 NADPH + 14 H+ + 7 Malonyl-acyl-carrierprotein- + Acyl-[acyl-carrier protein] <=> 7 H2O + 14 NADP + 7 CO2 + hexadecanoyl-acp + 7 ACP (rxn11306)
- 13 NADPH + 13 H+ + 7 Malonyl-acyl-carrierprotein- + Acyl-[acyl-carrier protein] <=> 7 H2O + 13 NADP + 7 CO2 + 7 ACP + hexadecenoyl-[acyl-carrier protein] (rxn11307)
- 16 NADPH + 16 H+ + 8 Malonyl-acyl-carrierprotein- + Acyl-[acyl-carrier protein] <=> 8 H2O + 16 NADP + 8 CO2 + 8 ACP + Stearoyl-[acyl-carrier protein] (rxn11309)
- 15 NADPH + 15 H+ + 8 Malonyl-acyl-carrierprotein- + Acyl-[acyl-carrier protein] <=> 8 H2O + 15 NADP + 8 CO2 + 8 ACP + Octadecenoyl-ACP (rxn11310)
- Malonyl-acyl-carrierprotein- + cis-dodec-3-enoyl-acp <=> CO2 + ACP + cis-3-oxotetradec-4-enoyl-acp (rxn12314)
- Malonyl-acyl-carrierprotein- + cis-tetradec-4-enoyl-acp <=> CO2 + ACP + cis-3-oxohexadec-7-enoyl-acp (rxn12319)
- Malonyl-acyl-carrierprotein- + cis-hexadec-7-enoyl-acp <=> CO2 + ACP + cis-3-oxooctadec-9-enoyl-acp (rxn12327)
- NADPH + H+ + Malonyl-acyl-carrierprotein- + docosanoyl-ACP <=> H2O + NADP + CO2 + ACP + cis-21-tetracosanoyl-ACP (rxn13432)
- NADPH + H+ + Malonyl-acyl-carrierprotein- + eicosanoyl-ACP <=> H2O + NADP + CO2 + ACP + cis-19-docosanoyl-ACP (rxn13433)
- NADPH + H+ + Malonyl-acyl-carrierprotein- + cis-21-C38oyl-ACP <=> H2O + NADP + CO2 + ACP + cis-21-cis-37--C38oyl-ACP (rxn13434)
- NADPH + H+ + Malonyl-acyl-carrierprotein- + cis-19-C40oyl-ACP <=> H2O + NADP + CO2 + ACP + cis-19-cis-39-C42oyl-ACP (rxn13435)
- NADPH + H+ + Malonyl-acyl-carrierprotein- + cis-19-C42oyl-ACP <=> H2O + NADP + CO2 + ACP + cis-19-cis-41-C44oyl-ACP (rxn13436)
- NADPH + H+ + Malonyl-acyl-carrierprotein- + cis-C38oyl-ACP <=> H2O + NADP + CO2 + ACP + cis-19-cis-37-C38oyl-ACP (rxn13437)
- NADH + NADPH + 2 H+ + Malonyl-acyl-carrierprotein- + eicosanoyl-ACP <=> H2O + NAD + NADP + CO2 + ACP + docosanoyl-ACP (rxn13451)
- 9 NADH + 9 NADPH + 18 H+ + 9 Malonyl-acyl-carrierprotein- + cis-19-docosanoyl-ACP <=> 9 H2O + 9 NAD + 9 NADP + 9 CO2 + 9 ACP + cis-19-C40oyl-ACP (rxn13452)
- 10 NADH + 10 NADPH + 20 H+ + 10 Malonyl-acyl-carrierprotein- + cis-19-docosanoyl-ACP <=> 10 H2O + 10 NAD + 10 NADP + 10 CO2 + 10 ACP + cis-19-C42oyl-ACP (rxn13453)
- 8 NADH + 8 NADPH + 16 H+ + 8 Malonyl-acyl-carrierprotein- + cis-19-docosanoyl-ACP <=> 8 H2O + 8 NAD + 8 NADP + 8 CO2 + 8 ACP + cis-C38oyl-ACP (rxn13454)
- 7 NADH + 7 NADPH + 14 H+ + 7 Malonyl-acyl-carrierprotein- + cis-21-tetracosanoyl-ACP <=> 7 H2O + 7 NAD + 7 NADP + 7 CO2 + 7 ACP + cis-21-C38oyl-ACP (rxn13455)
- 7 NADH + 7 NADPH + 14 H+ + 7 Malonyl-acyl-carrierprotein- + cis-19-cis-39-C42oyl-ACP <=> 7 H2O + 7 NAD + 7 NADP + 7 CO2 + 7 ACP + cis-19-cis-39-C56oyl-ACP (rxn13456)
- 6 NADH + 6 NADPH + 12 H+ + 6 Malonyl-acyl-carrierprotein- + cis-19-cis-41-C44oyl-ACP <=> 6 H2O + 6 NAD + 6 NADP + 6 CO2 + 6 ACP + cis-19-cis-41-C56oyl-ACP (rxn13457)
- 8 NADH + 8 NADPH + 16 H+ + 8 Malonyl-acyl-carrierprotein- + cis-19-cis-37-C38oyl-ACP <=> 8 H2O + 8 NAD + 8 NADP + 8 CO2 + 8 ACP + cis-19-cis-37-C56oyl-ACP (rxn13458)
- 6 NADH + 6 NADPH + 12 H+ + 6 Malonyl-acyl-carrierprotein- + cis-21-cis-37--C38oyl-ACP <=> 6 H2O + 6 NAD + 6 NADP + 6 CO2 + 6 ACP + cis-21-cis-37--C52oyl-ACP (rxn13459)
- 8 NADH + 8 NADPH + 16 H+ + 8 Malonyl-acyl-carrierprotein- + cis-19-cis-39-C42oyl-ACP <=> 8 H2O + 8 NAD + 8 NADP + 8 CO2 + 8 ACP + cis-19-cis-39-C58oyl-ACP (rxn13460)
- 9 NADH + 9 NADPH + 18 H+ + 9 Malonyl-acyl-carrierprotein- + cis-19-cis-37-C38oyl-ACP <=> 9 H2O + 9 NAD + 9 NADP + 9 CO2 + 9 ACP + cis-19-cis-37-C58oyl-ACP (rxn13461)
- 6 NADPH + 6 H+ + 3 Malonyl-acyl-carrierprotein- + Iso-C7:0 ACP <=> 3 H2O + 6 NADP + 3 CO2 + 3 ACP + Iso-C13:0 ACP (rxn13666, EC 2.3.1.41)
- 8 NADPH + 8 H+ + 4 Malonyl-acyl-carrierprotein- + Iso-C6:0 ACP <=> 4 H2O + 8 NADP + 4 CO2 + 4 ACP + Iso-C14:0 ACP (rxn13667, EC 2.3.1.41)
- 8 NADPH + 8 H+ + 4 Malonyl-acyl-carrierprotein- + Iso-C7:0 ACP <=> 4 H2O + 8 NADP + 4 CO2 + 4 ACP + iso-C15:0 ACP (rxn13668, EC 2.3.1.41)
- 10 NADPH + 10 H+ + 5 Malonyl-acyl-carrierprotein- + Fatty Acid (n-C5:0 ACP) <=> 5 H2O + 10 NADP + 5 CO2 + 5 ACP + pentadecanoyl-ACP (n-C15:0ACP) (rxn13669, EC 2.3.1.41)
- 11 NADPH + 17 H+ + Propionyl-CoA + 6 Malonyl-acyl-carrierprotein- <=> 6 H2O + 11 NADP + CoA + 6 CO2 + 5 ACP + pentadecenoyl-ACP (C15:1ACP) (rxn13670)
- 10 NADPH + 10 H+ + 5 Malonyl-acyl-carrierprotein- + Iso-C6:0 ACP <=> 5 H2O + 10 NADP + 5 CO2 + 5 ACP + Iso-C16:0 ACP (rxn13671, EC 2.3.1.41)
- 10 NADPH + 10 H+ + 5 Malonyl-acyl-carrierprotein- + Iso-C7:0 ACP <=> 5 H2O + 10 NADP + 5 CO2 + 5 ACP + Iso-C17:0 ACP (rxn13672, EC 2.3.1.41)
- 12 NADPH + 12 H+ + 6 Malonyl-acyl-carrierprotein- + Fatty Acid (n-C5:0 ACP) <=> 6 H2O + 12 NADP + 6 CO2 + 6 ACP + heptadecanoyl-ACP (n-C17:0ACP) (rxn13673, EC 2.3.1.41)
- 13 NADPH + 20 H+ + Propionyl-CoA + 7 Malonyl-acyl-carrierprotein- <=> 7 H2O + 13 NADP + CoA + 7 CO2 + 6 ACP + heptadecenoyl ACP (C17:1ACP) (rxn13674, EC 2.3.1.41)
- 2 NADPH + 3 H+ + Propionyl-CoA + Malonyl-acyl-carrierprotein- <=> H2O + 2 NADP + CoA + CO2 + Fatty Acid (n-C5:0 ACP) (rxn13675)
- 2 NADPH + 3 H+ + Isobutyryl-CoA + Malonyl-acyl-carrierprotein- <=> H2O + 2 NADP + CoA + CO2 + Iso-C6:0 ACP (rxn13676, EC 2.3.1.41)
- 2 NADPH + 3 H+ + Isovaleryl-CoA + Malonyl-acyl-carrierprotein- <=> H2O + 2 NADP + CoA + CO2 + Iso-C7:0 ACP (rxn13677, EC 2.3.1.41)
- H+ + Malonyl-acyl-carrierprotein- + Palmitoyl-ACP <=> CO2 + ACP + 3-Oxostearoyl-[acp] (rxn13851)
- Malonyl-acyl-carrierprotein- + Biotinyl-[protein] <=> H+ + Acetyl-ACP + Carboxybiotinyl-[protein] (rxn14098, EC 2.1.3.10)
- Malonyl-acyl-carrierprotein- + Palmitoleoyl-ACPs <=> CO2 + ACP + 3-oxo-cis-vaccenoyl-ACPs (rxn17469, EC 2.3.1.179)
- Malonyl-acyl-carrierprotein- + Saturated-Fatty-Acyl-ACPs <=> CO2 + ACP + 3-Oxoacyl-[acyl-carrier protein] (rxn17770, EC 2.3.1.41)
- 2 H+ + Malonyl-acyl-carrierprotein- + Cis-Delta5-dodecenoyl-ACPs <=> CO2 + ACP + 3-oxo-cis-D7-tetradecenoyl-ACPs (rxn21008, EC 2.3.1.41)
- 2 H+ + Malonyl-acyl-carrierprotein- + Cis-Delta7-tetradecenoyl-ACPs <=> CO2 + ACP + 3-oxo-cis-D9-hexadecenoyl-ACPs (rxn21012, EC 2.3.1.41)
- Malonyl-acyl-carrierprotein- + Malonyl-CoA methyl ester <=> CoA + CO2 + 3-Ketoglutaryl-ACP-methyl-ester (rxn21856, EC 2.3.1.180)
- Malonyl-acyl-carrierprotein- + Glutaryl-ACP-methyl-esters <=> CO2 + ACP + 3-Ketopimeloyl-ACP-methyl-esters (rxn21860, EC 2.3.1.41)
- 2 Malonyl-acyl-carrierprotein- <=> 2 CO2 + Acetoacetyl-ACP + ACP (rxn22820, EC 2.3.1.-)
- Malonyl-CoA + Malonyl-acyl-carrierprotein- + a gamma linolenoyl [acp] <=> CO2 + ACP + 3-oxo-dihomo gamma linolenoyl-[acp] (rxn23172)
- Malonyl-acyl-carrierprotein- + a linolenoyl [acp] <=> CO2 + ACP + 3-oxo-eicosatrienoyl [acp] (rxn23296)
- Malonyl-acyl-carrierprotein- + EICOSAPENTAENOYL-ACP <=> CO2 + ACP + 3-OXO-EICOSAPENTAENOYL-ACP (rxn23309)
- 2 H+ + Malonyl-acyl-carrierprotein- + Delta4-hexadecenoyl-ACPs <=> CO2 + ACP + 3-oxo-petroselinoyl-ACPs (rxn24887)
- 3 H2O + H+ + Isobutyryl-CoA + 2 Malonyl-acyl-carrierprotein- <=> 4 O2 + CoA + 2 ACP + 8-Methyl-6-nonenoic acid (rxn25238)
- Malonyl-acyl-carrierprotein- + Myristoyl-ACPs <=> CO2 + 3-oxohexadecanoyl-acp + ACP (rxn25647, EC 2.3.1.41)
- H+ + Malonyl-acyl-carrierprotein- + Cis-delta-3-decenoyl-ACPs <=> CO2 + ACP + a 3-oxo-cis-delta5-dodecenoyl-[acp] (rxn26005)
- Malonyl-acyl-carrierprotein- + a cis-delta17-C36:1-[acp] <=> CO2 + Holo-ACP-Synthases + a cis-delta19-3-oxo-C38:1-[acp] (rxn26532, EC 2.3.1.41)
- Malonyl-acyl-carrierprotein- + a cis,cis-delta11,29-C48:2-[acp] <=> CO2 + Holo-ACP-Synthases + a cis,cis-delta13,31-3-oxo-C50:2-[acp] (rxn26534, EC 2.3.1.179)
- Malonyl-acyl-carrierprotein- + a cis,cis-delta13,31-C50:2-[acp] <=> CO2 + Holo-ACP-Synthases + a cis,cis-delta15,33-3-oxo-C52:2-[acp] (rxn26551, EC 2.3.1.179)
- Malonyl-acyl-carrierprotein- + a cis-delta19-C38:1-[acp] <=> CO2 + Holo-ACP-Synthases + a cis-delta21-3-oxo-C40:1-[acp] (rxn26556, EC 2.3.1.41)
- Malonyl-acyl-carrierprotein- + a cis-delta9-C28:1-[acp] <=> CO2 + Holo-ACP-Synthases + a cis-delta11-3-oxo-C30:1-[acp] (rxn26559, EC 2.3.1.41)
- Malonyl-acyl-carrierprotein- + a cis,cis-delta7,19-C38:2-[acp] <=> CO2 + Holo-ACP-Synthases + a cis,cis-delta9,21-3-oxo-C40:2-[acp] (rxn26578, EC 2.3.1.179)
- Malonyl-acyl-carrierprotein- + a cis,cis-delta3,15-C34:2-[acp] <=> CO2 + Holo-ACP-Synthases + a cis,cis-delta5,17-3-oxo-C36:2-[acp] (rxn26587, EC 2.3.1.179)
- Malonyl-acyl-carrierprotein- + a cis-delta7-C26:1-[acp] <=> CO2 + Holo-ACP-Synthases + a cis-delta9-3-oxo-C28:1-[acp] (rxn26591, EC 2.3.1.41)
- Malonyl-acyl-carrierprotein- + a cis-delta11-C30:1-[acp] <=> CO2 + Holo-ACP-Synthases + a cis-delta13-3-oxo-C32:1-[acp] (rxn26593, EC 2.3.1.41)
- Malonyl-acyl-carrierprotein- + a cis-docos-3-enoyl-[acp] <=> CO2 + Holo-ACP-Synthases + a cis-delta5-3-oxo-C24:1-[acp] (rxn26599, EC 2.3.1.41)
- Malonyl-acyl-carrierprotein- + a cis-delta5-C24:1-[acp] <=> CO2 + Holo-ACP-Synthases + a cis-delta7-3-oxo-C26:1-[acp] (rxn26619, EC 2.3.1.41)
- Malonyl-acyl-carrierprotein- + a cis,cis-delta11,23-C42:2-[acp] <=> CO2 + Holo-ACP-Synthases + a cis,cis-delta13,25-3-oxo-C44:2-[acp] (rxn26622, EC 2.3.1.179)
- Malonyl-acyl-carrierprotein- + a cis-delta13-C32:1-[acp] <=> CO2 + Holo-ACP-Synthases + a cis-delta15-3-oxo-C34:1-[acp] (rxn26625, EC 2.3.1.41)
- Malonyl-acyl-carrierprotein- + a cis,cis-delta5,23-C42:2-[acp] <=> CO2 + Holo-ACP-Synthases + a cis,cis-delta7,25-3-oxo-C44:2-[acp] (rxn26627, EC 2.3.1.179)
- Malonyl-acyl-carrierprotein- + a cis,cis-delta17,35-C54:2-[acp] <=> CO2 + Holo-ACP-Synthases + a cis,cis-delta19,37-3-oxo-C56:2-[acp] (rxn26641, EC 2.3.1.179)
- Malonyl-acyl-carrierprotein- + a cis,cis-delta13,25-C44:2-[acp] <=> CO2 + Holo-ACP-Synthases + a cis,cis-delta15,27-3-oxo-C46:2-[acp] (rxn26654, EC 2.3.1.179)
- Icosanoyl-CoA + Malonyl-acyl-carrierprotein- <=> CoA + CO2 + 3-oxo-behenoyl-ACPs (rxn26660, EC 2.3.1.41)
- Malonyl-acyl-carrierprotein- + a cis,cis-delta7,25-C44:2-[acp] <=> CO2 + Holo-ACP-Synthases + a cis,cis-delta9,27-3-oxo-C46:2-[acp] (rxn26678, EC 2.3.1.179)
- Malonyl-acyl-carrierprotein- + a cis,cis-delta9,21-C40:2-[acp] <=> CO2 + Holo-ACP-Synthases + a cis,cis-delta11,23-3-oxo-C42:2-[acp] (rxn26681, EC 2.3.1.179)
- Malonyl-acyl-carrierprotein- + a cis,cis-delta19-37-C56:2-[acp] <=> CO2 + Holo-ACP-Synthases + a cis,cis-delta21,39-3-oxo-C58:2-[acp] (rxn26682, EC 2.3.1.179)
- Malonyl-acyl-carrierprotein- + a cis,cis-delta15,27-C46:2-[acp] <=> CO2 + Holo-ACP-Synthases + a cis,cis-delta17,29-3-oxo-C48:2-[acp] (rxn26690, EC 2.3.1.179)
- Malonyl-acyl-carrierprotein- + a cis,cis-delta3,21-C40:2-[acp] <=> CO2 + Holo-ACP-Synthases + a cis,cis-delta5,23-3-oxo-C42:2-[acp] (rxn26698, EC 2.3.1.179)
- Malonyl-acyl-carrierprotein- + a cis,cis-delta9,27-C46:2-[acp] <=> CO2 + Holo-ACP-Synthases + a cis,cis-delta11,29-3-oxo-C48:2-[acp] (rxn26704, EC 2.3.1.179)
- Malonyl-acyl-carrierprotein- + a cis-delta15-C34:1-[acp] <=> CO2 + Holo-ACP-Synthases + a cis-delta17-3-oxo-C36:1-[acp] (rxn26706, EC 2.3.1.41)
- Malonyl-acyl-carrierprotein- + a cis,cis-delta17,29-C48:2-[acp] <=> CO2 + Holo-ACP-Synthases + a cis,cis-delta19,31-3-oxo-C50:2-[acp] (rxn26712, EC 2.3.1.179)
- Malonyl-acyl-carrierprotein- + a cis,cis-delta5,17-C36:2-[acp] <=> CO2 + Holo-ACP-Synthases + a cis,cis-delta7,19-3-oxo-C38:2-[acp] (rxn26717, EC 2.3.1.179)
- Malonyl-acyl-carrierprotein- + a cis,cis-delta15,33-C52:2-[acp] <=> CO2 + Holo-ACP-Synthases + a cis,cis-delta17,35-3-oxo-C54:2-[acp] (rxn26722, EC 2.3.1.179)
- Malonyl-acyl-carrierprotein- + Palmitoleoyl-ACPs + (Z)-hexadec-11-enoyl-ACP <=> CO2 + ACP + 3-oxo-cis-vaccenoyl-ACPs + (Z)-3-oxooctadec-13-enoyl-ACP (rxn27506, EC 2.3.1.179)
- Malonyl-acyl-carrierprotein- + Acetyl-ACP <=> CO2 + Acetoacetyl-ACP + All-ACPs (rxn27545, EC 2.3.1.41)
- Malonyl-acyl-carrierprotein- + Acyl-[acyl-carrier protein] + Saturated-Fatty-Acyl-ACPs <=> CO2 + ACP + 3-Oxoacyl-[acyl-carrier protein] (rxn27546, EC 2.3.1.41)
- 14 NADPH + 13 H+ + Acetoacetyl-ACP + 7 Malonyl-acyl-carrierprotein- <=> 8 H2O + 14 NADP + 7 CO2 + 7 ACP + Octadecynoyl-ACP (rxn30458)
- 12 NADPH + 19 H+ + Acetoacetyl-ACP + 7 Malonyl-acyl-carrierprotein- <=> 8 H2O + 12 NADP + 7 CO2 + 7 ACP + Octadecatetraenoyl-ACP (n-C18:4ACP) (rxn30459)
- 18 H+ + 15 Butyryl-ACP + 4 Malonyl-acyl-carrierprotein- <=> 4 CO2 + 4 3-Oxohexanoyl-[acp] + 15 ACP (rxn31460)
- Malonyl-acyl-carrierprotein- + arachidoyl-CoA <=> CoA + CO2 + 3-oxo-behenoyl-ACPs (rxn38629, EC 2.3.1.41)
- S-Adenosyl-L-methionine + Malonyl-acyl-carrierprotein- <=> S-Adenosyl-homocysteine + Malonyl-CoA methyl ester (rxn39955)
- Malonyl-acyl-carrierprotein- + Malonyl-CoA methyl ester <=> CO2 + ACP + 3-Ketoglutaryl-[acp] methyl ester (rxn40014)
- Malonyl-acyl-carrierprotein- + Glutaryl-[acp] methyl ester <=> CO2 + ACP + 3-Ketopimeloyl-[acp] methyl ester (rxn40018)
- Octanoyl-CoA + Malonyl-acyl-carrierprotein- <=> CoA + CO2 + 3-oxodecanoyl-acp (rxn40059, EC 2.3.1.207)
- Malonyl-acyl-carrierprotein- + a cis,cis-delta17,35-C54:2-[acp] <=> CO2 + ACP + a cis,cis-delta19,37-3-oxo-C56:2-[acp] (rxn40750, EC 2.3.1.cv)
- Malonyl-acyl-carrierprotein- + a cis,cis-delta3,21-C40:2-[acp] <=> CO2 + ACP + a cis,cis-delta5,23-3-oxo-C42:2-[acp] (rxn40758)
- Malonyl-acyl-carrierprotein- + a cis,cis-delta13,31-C50:2-[acp] <=> CO2 + ACP + a cis,cis-delta15,33-3-oxo-C52:2-[acp] (rxn40874)
- H+ + Malonyl-acyl-carrierprotein- + Acyl-[acyl-carrier protein] <=> CO2 + ACP (rxn41040, EC 2.3.1.179, 2.3.1.41)
- 9 NADPH + 8 H+ + Isobutyryl-CoA + 2 Malonyl-acyl-carrierprotein- <=> 5 H2O + 9 NADP + CoA + 2 ACP + 8-Methyl-6-nonenoic acid (rxn41088)
- S-Adenosyl-L-methionine + Malonyl-acyl-carrierprotein- <=> S-Adenosyl-homocysteine + Malonyl-acp-methyl-ester (rxn41452, EC 2.1.1.197)
- Malonyl-acyl-carrierprotein- + a cis-docos-3-enoyl-[acp] <=> CO2 + ACP + a cis-delta5-3-oxo-C24:1-[acp] (rxn41485, EC 2.3.1.cu)
- Malonyl-acyl-carrierprotein- + a cis-delta7-C26:1-[acp] <=> CO2 + ACP + a cis-delta9-3-oxo-C28:1-[acp] (rxn41675)
- Malonyl-acyl-carrierprotein- + 7Z-hexadec-7-enoyl-ACPs <=> CO2 + H+ + ACP + 9Z-3-oxo-octadec-9-enoyl-ACPs (rxn41764)
- Malonyl-acyl-carrierprotein- + PigJ-pyrrole-2-carboxylate <=> CO2 + ACP + PigH-3-oxo-3-1H-pyrrol-2-yl-propanoate (rxn42099)
- Malonyl-acyl-carrierprotein- + a cis,cis-delta19-37-C56:2-[acp] <=> CO2 + ACP + a cis,cis-delta21,39-3-oxo-C58:2-[acp] (rxn42101)
- 8 NADPH + L-Glutamate + 9 H+ + Glycocyamine + 2 Malonyl-acyl-carrierprotein- + Aminomalonyl-PCP <=> 6 H2O + 8 NADP + CO2 + 2-Oxoglutarate + 2 ACP + Loaded-GdnH (rxn42542)
- Malonyl-acyl-carrierprotein- + a cis-delta11-C30:1-[acp] <=> CO2 + ACP + a cis-delta13-3-oxo-C32:1-[acp] (rxn42615)
- Malonyl-acyl-carrierprotein- + Oleoyl-ACPs <=> CO2 + ACP + 11Z-3-oxo-icos-11-enoyl-ACPs (rxn42807)
- Malonyl-acyl-carrierprotein- + a cis,cis-delta9,21-C40:2-[acp] <=> CO2 + ACP + a cis,cis-delta11,23-3-oxo-C42:2-[acp] (rxn42971)
- H+ + Malonyl-acyl-carrierprotein- + Acyl-[acyl-carrier protein] <=> CO2 + ACP + VL-Diunsaturated-3-Oxo-Acyl-ACPs (rxn43239)
- Malonyl-acyl-carrierprotein- + a cis,cis-delta9,27-C46:2-[acp] <=> CO2 + ACP + a cis,cis-delta11,29-3-oxo-C48:2-[acp] (rxn43746)
- Malonyl-acyl-carrierprotein- + a cis,cis-delta3,15-C34:2-[acp] <=> CO2 + ACP + a cis,cis-delta5,17-3-oxo-C36:2-[acp] (rxn43878)
- Malonyl-acyl-carrierprotein- + a cis,cis-delta11,29-C48:2-[acp] <=> CO2 + ACP + a cis,cis-delta13,31-3-oxo-C50:2-[acp] (rxn44011)
- Malonyl-acyl-carrierprotein- + a cis-delta15-C34:1-[acp] <=> CO2 + ACP + a cis-delta17-3-oxo-C36:1-[acp] (rxn44191)
- 6 NADPH + 6 H+ + 3 Malonyl-acyl-carrierprotein- + 3-Hydroxypropanoyl-ACP <=> 3 H2O + 6 NADP + 3 CO2 + 3 ACP + 9-Hydroxynonanoyl-ACP (rxn44304)
- 5 NADPH + 2 S-Adenosyl-L-methionine + 7 H+ + 4 Malonyl-acyl-carrierprotein- + Acetyl-ACP <=> 2 H2O + 5 NADP + 4 CO2 + 2 S-Adenosyl-homocysteine + 4 ACP + (3S,4R,6E,8R,9S)-3,9-dihydroxy-4,8-dimethyldec-6-enoyl-[acp] (rxn44417)
- Malonyl-acyl-carrierprotein- + a cis-delta19-C38:1-[acp] <=> CO2 + ACP + a cis-delta21-3-oxo-C40:1-[acp] (rxn44548)
- 9 H+ + Malonyl-acyl-carrierprotein- + 3Z-dodec-3-enoyl-ACPs <=> CO2 + ACP + 5Z-3-oxo-tetradec-5-enoyl-ACPs (rxn44589)
- Malonyl-acyl-carrierprotein- + a cis-delta17-C36:1-[acp] <=> CO2 + ACP + a cis-delta19-3-oxo-C38:1-[acp] (rxn44785)
- H+ + Malonyl-acyl-carrierprotein- + VL-Monounsaturated-acyl-ACPs <=> CO2 + ACP + 3-Oxoacyl-[acyl-carrier protein] (rxn44873)
- Malonyl-acyl-carrierprotein- + a cis,cis-delta17,29-C48:2-[acp] <=> CO2 + ACP + a cis,cis-delta19,31-3-oxo-C50:2-[acp] (rxn44941)
- 2 NADPH + 2 H+ + 3-Oxohexanoyl-[acp] + Malonyl-acyl-carrierprotein- <=> H2O + 2 NADP + CO2 + 3-oxooctanoyl-acp + ACP (rxn45112)
- Malonyl-acyl-carrierprotein- + a cis,cis-delta11,23-C42:2-[acp] <=> CO2 + ACP + a cis,cis-delta13,25-3-oxo-C44:2-[acp] (rxn45347)
- Malonyl-acyl-carrierprotein- + a cis,cis-delta7,19-C38:2-[acp] <=> CO2 + ACP + a cis,cis-delta9,21-3-oxo-C40:2-[acp] (rxn45402)
- Malonyl-acyl-carrierprotein- + a cis,cis-delta5,17-C36:2-[acp] <=> CO2 + ACP + a cis,cis-delta7,19-3-oxo-C38:2-[acp] (rxn45597)
- Malonyl-acyl-carrierprotein- + a cis,cis-delta7,25-C44:2-[acp] <=> CO2 + ACP + a cis,cis-delta9,27-3-oxo-C46:2-[acp] (rxn45828)
- Malonyl-acyl-carrierprotein- + a cis-delta5-C24:1-[acp] <=> CO2 + ACP + a cis-delta7-3-oxo-C26:1-[acp] (rxn46076)
- Malonyl-acyl-carrierprotein- + a cis,cis-delta5,23-C42:2-[acp] <=> CO2 + ACP + a cis,cis-delta7,25-3-oxo-C44:2-[acp] (rxn46224)
- NADPH + H+ + 2 Malonyl-acyl-carrierprotein- + (3S,4R,6E,8R,9S)-3,9-dihydroxy-4,8-dimethyldec-6-enoyl-[acp] <=> NADP + 2 CO2 + 2 ACP + (5R,7S,8R,10E,12R,13S)-5,7,13-trihydroxy-8,12-dimethyl-3-oxotetradec-10-enoyl-[acp] (rxn46651)
- Malonyl-acyl-carrierprotein- + a cis,cis-delta15,27-C46:2-[acp] <=> CO2 + ACP + a cis,cis-delta17,29-3-oxo-C48:2-[acp] (rxn47514)
- Malonyl-acyl-carrierprotein- + a cis-delta9-C28:1-[acp] <=> CO2 + ACP + a cis-delta11-3-oxo-C30:1-[acp] (rxn47559)
- Malonyl-acyl-carrierprotein- + Malonyl-acp-methyl-ester <=> CO2 + ACP + 3-Ketoglutaryl-ACP-methyl-ester (rxn47768)
- Malonyl-acyl-carrierprotein- + a cis-delta13-C32:1-[acp] <=> CO2 + ACP + a cis-delta15-3-oxo-C34:1-[acp] (rxn47877)
- Malonyl-acyl-carrierprotein- + a cis,cis-delta13,25-C44:2-[acp] <=> CO2 + ACP + a cis,cis-delta15,27-3-oxo-C46:2-[acp] (rxn48020)
- Malonyl-acyl-carrierprotein- + 5Z-tetradec-5-enoyl-ACPs <=> CO2 + 5 H+ + ACP + 7Z-3-oxo-hexadec-7-enoyl-ACPs (rxn48123)
- Malonyl-acyl-carrierprotein- + a cis,cis-delta15,33-C52:2-[acp] <=> CO2 + ACP + a cis,cis-delta17,35-3-oxo-C54:2-[acp] (rxn48232)
- 8 NADPH + L-Glutamate + 10 H+ + Carbamoylphosphate + Glycocyamine + 2 Malonyl-acyl-carrierprotein- + Aminomalonyl-PCP <=> 5 H2O + 8 NADP + Phosphate + CO2 + 2-Oxoglutarate + 3 ACP + (2S,3S,7R)-2,3-diamino-8-(1-carbamoyl-2-iminoimidazolidin-4-yl)-7-hydroxyoctanoate (rxn48391)
- Acetyl-CoA + H+ + Malonyl-acyl-carrierprotein- <=> CoA + CO2 + 3-oxobutanoyl-[ACP] (rxn48731)
- H+ + Malonyl-acyl-carrierprotein- + (11Z)-hexadecenoyl-[ACP] <=> CO2 + ACP + 3-oxo-(13Z)-octadecenoyl-[ACP] (rxn48916)
- H+ + Malonyl-acyl-carrierprotein- + Long-Chain-Acyl-ACPs <=> CO2 + ACP + 3-Oxoacyl-[acyl-carrier protein] (rxn49510)
- Malonyl-acyl-carrierprotein- + N(6)-biotinyl-L-lysyl-[protein] <=> Acetyl-ACP + N(6)-carboxybiotinyl-L-lysyl-[protein] (rxn49523)
- H+ + Malonyl-acyl-carrierprotein- + Acetyl-ACP <=> CO2 + ACP + 3-oxobutanoyl-[ACP] (rxn51443)
- H+ + Propionyl-CoA + Malonyl-acyl-carrierprotein- <=> CoA + CO2 + 3-oxopentanoyl-[ACP] (rxn51513)
- Butyryl-CoA + Malonyl-acyl-carrierprotein- <=> CoA + CO2 + 3-Oxohexanoyl-[acp] (rxn51514)
- H+ + Pentanoyl-CoA + Malonyl-acyl-carrierprotein- <=> CoA + CO2 + 3-oxoheptanoyl-[ACP] (rxn51515)
- Hexanoyl-CoA + Malonyl-acyl-carrierprotein- <=> CoA + CO2 + 3-oxooctanoyl-acp (rxn51516)
- H+ + Malonyl-acyl-carrierprotein- + heptanoyl-CoA <=> CoA + CO2 + 3-oxononanoyl-[ACP] (rxn51517)
- Isobutyryl-CoA + Malonyl-acyl-carrierprotein- <=> CoA + CO2 + H+ + 4-methyl-3-oxo-pentanoyl-ACP (rxn51518)
- Isovaleryl-CoA + Malonyl-acyl-carrierprotein- <=> CoA + CO2 + H+ + 5-methyl-3-oxo-hexanoyl-ACP (rxn51519)
- H+ + 2-Methylbutyryl-CoA + Malonyl-acyl-carrierprotein- <=> CoA + CO2 + (4S)-4-methyl-3-oxohexanoyl-[ACP] (rxn51520)
- Lauroyl-CoA + Malonyl-acyl-carrierprotein- <=> CoA + CO2 + 3-oxotetradecanoyl-acp (rxn51763)
- Myristoyl-CoA + Malonyl-acyl-carrierprotein- <=> CoA + CO2 + 3-oxohexadecanoyl-acp (rxn51764)
- Palmitoyl-CoA + Malonyl-acyl-carrierprotein- <=> CoA + CO2 + 3-Oxostearoyl-[acp] (rxn51765)
- Decanoyl-CoA + Malonyl-acyl-carrierprotein- <=> CoA + CO2 + 3-oxododecanoyl-acp (rxn51766)
- H+ + Malonyl-acyl-carrierprotein- + an acyl-CoA <=> CoA + CO2 + 3-Oxoacyl-[acyl-carrier protein] (rxn51919)
- H+ + Malonyl-acyl-carrierprotein- + Stearoyl-[acyl-carrier protein] <=> CO2 + ACP + 3-oxoeicosanoyl-[ACP] (rxn52517)
- H+ + Malonyl-acyl-carrierprotein- + (7Z)-tetradecenoyl-[ACP] <=> CO2 + ACP + 3-oxo-(9Z)-hexadecenoyl-[ACP] (rxn53789)
- H+ + Malonyl-acyl-carrierprotein- + (3Z)-decenoyl-[ACP] <=> CO2 + ACP + 3-oxo-(5Z)-dodecenoyl-[ACP] (rxn53792)
- H+ + Malonyl-acyl-carrierprotein- + (9Z)-hexadecenoyl-[ACP] <=> CO2 + ACP + 3-oxo-(11Z)-octadecenoyl-[ACP] (rxn53813)
- H+ + Malonyl-acyl-carrierprotein- + an ultra-long-chain di-unsaturated fatty acyl-[ACP] <=> CO2 + ACP + a 3-oxo-ultra-long-chain di-unsaturated fatty acyl-[ACP] (rxn55835)
- H+ + Malonyl-acyl-carrierprotein- + an ultra-long-chain mono-unsaturated fatty acyl-[ACP] <=> CO2 + ACP + a 3-oxo-ultra-long-chain mono-unsaturated fatty acyl-[ACP] (rxn55836)
- H+ + Glutaryl-CoA + Malonyl-acyl-carrierprotein- <=> CoA + CO2 + 3-oxo-6-carboxyhexanoyl-[ACP] (rxn56422)
- Malonyl-acyl-carrierprotein- + a 7-methyloctanoyl-[acp] <=> CO2 + ACP + a 9-methyl-3-oxodecanoyl-[acp] (rxn57400)
- Malonyl-acyl-carrierprotein- + a (6S)-6-methyloctanoyl-[acp] <=> CO2 + ACP + an (8S)-8-methyl-3-oxodecanoyl-[acp] (rxn57405)
- H+ + Malonyl-acyl-carrierprotein- + a [RedX acyl-carrier protein]-(1H-pyrrole-2-carbonyl)-L-cysteine <=> CO2 + L-Cysteine-Desulfurases + PigH-3-oxo-3-1H-pyrrol-2-yl-propanoate (rxn57429)
- Glutaryl-CoA + Malonyl-acyl-carrierprotein- <=> CoA + CO2 + H+ + a 3-oxopimeloyl-[acp] (rxn57444)
- Malonyl-acyl-carrierprotein- + a 12-methyltridecanoyl-[acp] <=> CO2 + ACP + a 14-methyl-3-oxopentadecanoyl-[acp] (rxn57450)
- Malonyl-acyl-carrierprotein- + an 11-methyldodecanoyl-[acp] <=> CO2 + ACP + a 13-methyl-3-oxotetradecanoyl-[acp] (rxn57510)
- H+ + Malonyl-acyl-carrierprotein- + Medium-Chain-Acyl-ACPs <=> CO2 + ACP + 3-Oxoacyl-[acyl-carrier protein] (rxn57537)
- H+ + Isobutyryl-CoA + Malonyl-acyl-carrierprotein- <=> CoA + CO2 + a 4-methyl-3-oxopentanoyl-[acp] (rxn57575)
- H+ + Malonyl-acyl-carrierprotein- + Stearoyl-[acyl-carrier protein] <=> CO2 + ACP + 3-oxo-arachidoyl-ACPs (rxn57585)
- Malonyl-acyl-carrierprotein- + an (8S)-8-methyldecanoyl-[acyl-carrier protein] <=> CO2 + ACP + a (10S)-10-methyl-3-oxododecanoyl-[acp] (rxn57632)
- Malonyl-acyl-carrierprotein- + Long-Chain-Acyl-ACPs <=> CO2 + ACP + a long-chain 3-oxoacyl-[acp] (rxn57695)
- Malonyl-acyl-carrierprotein- + a 6-methylheptanoyl-[acp] <=> CO2 + ACP + an 8-methyl-3-oxononanoyl-[acp] (rxn57735)
- Malonyl-acyl-carrierprotein- + a 5-methylhexanoyl-[acp] <=> CO2 + ACP + a 7-methyl-3-oxooctanoyl-[acp] (rxn57789)
- Malonyl-acyl-carrierprotein- + an 10-methylundecanoyl-[acp] <=> CO2 + ACP + a 12-methyl-3-oxotridecanoyl-[acp] (rxn57840)
- Malonyl-acyl-carrierprotein- + a (10S)-10-methyldodecanoyl-[acp] <=> CO2 + ACP + a (12S)-12-methyl-3-oxotetradecanoyl-[acp] (rxn57851)
- H+ + 2-Methylbutyryl-CoA + Malonyl-acyl-carrierprotein- <=> CoA + CO2 + a (4S)-4-methyl-3-oxohhexanoyl-[acp] (rxn57853)
- Malonyl-acyl-carrierprotein- + a 9-methyldecanoyl-[acyl-carrier protein] <=> CO2 + ACP + a 11-methyl-3-oxododecanoyl-[acp] (rxn57906)
- Malonyl-acyl-carrierprotein- + a 13-methyltetradecanoyl-[acp] <=> CO2 + ACP + a 15-methyl-3-oxohexadecanoyl-[acp] (rxn58018)
- Malonyl-acyl-carrierprotein- + a (12S)-12-methyltetradecanoyl-[acp] <=> CO2 + ACP + a (14S)-14-methyl-3-oxohexadecanoyl-[acp] (rxn58079)
- Malonyl-acyl-carrierprotein- + a (4S)-4-methylhexanoyl-[acp] <=> CO2 + ACP + a (6S)-6-methyl-3-oxooctanoyl-[acp] (rxn58084)
- Malonyl-acyl-carrierprotein- + a dodecanoyl-[RedQ acyl-carrier protein] <=> CO2 + 3-oxotetradecanoyl-acp + a holo-[RedQ acyl-carrier protein] (rxn58105)
- Malonyl-acyl-carrierprotein- + a 5-methylhexanoyl-[acp] <=> CO2 + ACP + a 6-methyl-3-oxoheptanoyl-[acp] (rxn58119)
- H+ + Isovaleryl-CoA + Malonyl-acyl-carrierprotein- <=> CoA + CO2 + a 5-methyl-3-oxohexanoyl-[acp] (rxn58191)
- Malonyl-acyl-carrierprotein- + Arachidoyl-ACPs <=> CO2 + ACP + 3-oxo-behenoyl-ACPs (rxn58199)
- Malonyl-acyl-carrierprotein- + an 8-methylnonanoyl-[acyl-carrier protein] <=> CO2 + ACP + a 1o-methyl-3-oxoundecanoyl-[acp] (rxn58239)
- Malonyl-acyl-carrierprotein- + (2S)-2-aminodecanoyl-[L-seryl-carrier protein ClbE] <=> CO2 + ACP + (4S)-4-amino-3-oxododecanoyl-[L-seryl-carrier protein ClbE] (rxn58243)